RHEA:81871: 2-oxoethane-1-sulfonamide synthase

Enzyme classification: EC 1.13.11.95, 2-oxoethane-1-sulfonamide synthase
Equation: L-cysteine + 2 O2 = 2-oxoethane-1-sulfonamide + CO2 + H2O
Left side:
- L-cysteine [L-cysteine zwitterion]: CHEBI:35235; formula C3H7NO2S, charge 0; SMILES [NH3+][C@@H](CS)C(=O)[O-]
- 2 x O2 [dioxygen]: CHEBI:15379; formula O2, charge 0; SMILES O=O
Right side:
- 2-oxoethane-1-sulfonamide: CHEBI:231960; formula C2H5NO3S, charge 0; SMILES NS(=O)(=O)CC=O
- CO2 [carbon dioxide]: CHEBI:16526; formula CO2, charge 0; SMILES O=C=O
- H2O [water]: CHEBI:15377; formula H2O, charge 0; SMILES O
Reaction SMILES (left to right): [NH3+][C@@H](CS)C(=O)[O-].O=O.O=O>>[H]C(=O)CS(N)(=O)=O.O=C=O.[H]O[H]
Status: approved, chemically balanced.
Cross-references: MetaCyc RXN-24589; KEGG R13404
Comment: Multi-step reaction: RHEA:82007 + RHEA:82019 + RHEA:82023

Enzymes curated in Swiss-Prot (1 proteins, 1 organisms):
- Streptomyces sp: sbzM, 2-oxoethane-1-sulfonamide synthase (P0DY49; physiological direction left-to-right; experimental; PMID:30643149)

Literature: PMID:30643149
